References for The Ezrin/Radixin/Moesin (Ezrin) Family (TC 8.A.25)

Baines, A.J., H.C. Lu, and P.M. Bennett. (2014). The Protein 4.1 family: Hub proteins in animals for organizing membrane proteins. Biochim. Biophys. Acta. 1838: 605-619.
Baines, A.J., P.M. Bennett, E.W. Carter, and C. Terracciano. (2009). Protein 4.1 and the control of ion channels. Blood Cells Mol Dis 42: 211-215.
Deng, F., M.G. Price, C.F. Davis, M. Mori, and D.L. Burgess. (2006). Stargazin and other transmembrane AMPA receptor regulating proteins interact with synaptic scaffolding protein MAGI-2 in brain. J. Neurosci. 26: 7875-7884.
Diaz de Barboza, G., S. Guizzardi, and N. Tolosa de Talamoni. (2015). Molecular aspects of intestinal calcium absorption. World J Gastroenterol 21: 7142-7154.
Jiang, L., Y. Li, K. Yang, Y. Wang, J. Wang, X. Cui, J. Mao, Y. Gao, P. Yi, L. Wang, and J.Y. Liu. (2020). FRMD7 Mutations Disrupt the Interaction with GABRA2 and May Result in Infantile Nystagmus Syndrome. Invest Ophthalmol Vis Sci 61: 41.
Johnson, B., M. Iuliano, T.T. Lam, T. Biederer, and P.V. De Camilli. (2024). A complex of the lipid transport ER proteins TMEM24 and C2CD2 with band 4.1 at cell-cell contacts. J. Cell Biol. 223:.
Kloeker, S., M.B. Major, D.A. Calderwood, M.H. Ginsberg, D.A. Jones, and M.C. Beckerle. (2004). The Kindler syndrome protein is regulated by transforming growth factor-beta and involved in integrin-mediated adhesion. J. Biol. Chem. 279: 6824-6833.
Kristó, I., C. Bajusz, B.N. Borsos, T. Pankotai, J. Dopie, F. Jankovics, M.K. Vartiainen, M. Erdélyi, and P. Vilmos. (2017). The actin binding cytoskeletal protein Moesin is involved in nuclear mRNA export. Biochim. Biophys. Acta. 1864: 1589-1604.
Li, B., X. Zhang, Y. Lu, L. Zhao, Y. Guo, S. Guo, Q. Kang, J. Liu, L. Dai, L. Zhang, D. Fan, and Z. Ji. (2021). Protein 4.1R affects photodynamic therapy for B16 melanoma by regulating the transport of 5-aminolevulinic acid. Exp Cell Res 399: 112465.
Li, J., Z. Dai, D. Jana, D.J. Callaway, and Z. Bu. (2005). Ezrin controls the macromolecular complexes formed between an adapter protein Na+/H+ exchanger regulatory factor and the cystic fibrosis transmembrane conductance regulator. J Biol Chem. 280: 37634-37643.
Maitra, S., R.M. Kulikauskas, H. Gavilan, and R.G. Fehon. (2006). The tumor suppressors Merlin and Expanded function cooperatively to modulate receptor endocytosis and signaling. Curr. Biol. 16: 702-709.
Matsui, T., M. Maeda, Y. Doi, S. Yonemura, M. Amano, K. Kaibuchi, S. Tsukita, and S. Tsukita. (1998). Rho-kinase phosphorylates COOH-terminal threonines of ezrin/radixin/moesin (ERM) proteins and regulates their head-to-tail association. J. Cell Biol. 140: 647-657.
McCartney, B.M. and R.G. Fehon. (1996). Distinct cellular and subcellular patterns of expression imply distinct functions for the Drosophila homologues of moesin and the neurofibromatosis 2 tumor suppressor, merlin. J. Cell Biol. 133: 843-852.
Pernier, J., M. Cardoso Dos Santos, M. Souissi, A. Joly, H. Narassimprakash, O. Rossier, G. Giannone, E. Helfer, K. Sengupta, and C. Le Clainche. (2023). Talin and kindlin cooperate to control the density of integrin clusters. J Cell Sci 136:.
Strandberg, H., C.J. Hagströmer, B. Werin, M. Wendler, U. Johanson, and S. Törnroth-Horsefield. (2024). Structural Basis for the Interaction between the Ezrin FERM-Domain and Human Aquaporins. Int J Mol Sci 25:.
Wu, X., K. Hepner, S. Castelino-Prabhu, D. Do, M.B. Kaye, X.J. Yuan, J. Wood, C. Ross, C.L. Sawyers, and Y.E. Whang. (2000). Evidence for regulation of the PTEN tumor suppressor by a membrane-localized multi-PDZ domain containing scaffold protein MAGI-2. Proc. Natl. Acad. Sci. USA 97: 4233-4238.
Yu, J., Y. Zheng, J. Dong, S. Klusza, W.M. Deng, and D. Pan. (2010). Kibra functions as a tumor suppressor protein that regulates Hippo signaling in conjunction with Merlin and Expanded. Dev Cell 18: 288-299.